One subsystem of Richards2016 - Genome-scale metabolic reconstruction of Methanococcus maripaludis (iMR539) (BioModels BIOMD0000001099), a genome-scale metabolic model of Methanococcus maripaludis: 1 reaction and 1 gene.

1. L-Glutamine:D-fructose-6-phosphate aminotransferase (hexose, EC 2.6.1.16
   D-fructose-6-phosphate + L-Glutamine <=> L-Glutamate + D-Glucosamine phosphate  (cytosol)
   Genes: MMP1680

Subsystem: Formaldehyde Assimilation: Ribulose Monophosphate Pathway